Reaction: NADH (MNXM10) + H(+) (MNXM1) + (6'R)-beta,epsilon-carotene (MNXM731660) + O2 (MNXM735438) = zeinoxanthin (MNXM739741) + NAD(+) (MNXM8) + H2O (WATER)
Mass and charge balanced.
Compounds:
- NADH (MNXM10; chebi:57945), C21H27N7O14P2, charge -2, SMILES NC(=O)C1=CN([C@@H]2O[C@H](COP(=O)([O-])OP(=O)([O-])OC[C@H]3O[C@@H](N4C=NC5=C4N=CN=C5N)[C@H](O)[C@@H]3O)[C@@H](O)[C@H]2O)C=CC1
- H(+) (MNXM1; mnx:PROTON), H, charge 1, SMILES [H+]
- (6'R)-beta,epsilon-carotene (MNXM731660; chebi:35147), C40H56, charge 0, SMILES CC1=CCCC(C)(C)[C@H]1/C=C/C(C)=C/C=C/C(C)=C/C=C/C=C(C)/C=C/C=C(C)/C=C/C1=C(C)CCCC1(C)C
- O2 (MNXM735438; chebi:15379), O2, charge 0, SMILES O=O
- zeinoxanthin (MNXM739741; chebi:65244), C40H56O, charge 0, SMILES CC1=CCCC(C)(C)[C@H]1/C=C/C(C)=C/C=C/C(C)=C/C=C/C=C(C)/C=C/C=C(C)/C=C/C1=C(C)C[C@@H](O)CC1(C)C
- NAD(+) (MNXM8; chebi:57540), C21H26N7O14P2, charge -1, SMILES NC(=O)C1=CC=C[N+]([C@@H]2O[C@H](COP(=O)([O-])OP(=O)([O-])OC[C@H]3O[C@@H](N4C=NC5=C4N=CN=C5N)[C@H](O)[C@@H]3O)[C@@H](O)[C@H]2O)=C1
- H2O (WATER; mnx:WATER), H2O, charge 0, SMILES [H]O[H]

The same reaction in each source database:
- ModelSEED: NADH + O2 + H+ + alpha-Carotene = H2O + NAD + Zeinoxanthin

Names: alpha-carotene,NADH:oxygen 3-oxidoreductase

Source identifiers: ModelSEED rxn39817
MetaNetX MNXR183193
